ModelSEED model template for Gram-positive bacteria, version 7. Each reaction is followed by the functional roles that bring it into a model.

ATP + D-Glucose <=> ADP + H+ + D-glucose-6-phosphate (rxn00216; conditional)
  requires: Glucokinase (EC 2.7.1.2) OR Hexokinase (EC 2.7.1.1)
Glucose-1-phosphate + TTP => PPi + dTDPglucose (rxn01675; conditional)
  requires: Glucose-1-phosphate thymidylyltransferase (EC 2.7.7.24)
dTDPglucose => H2O + dTDP-4-oxo-6-deoxy-D-glucose (rxn01997; conditional)
  requires: dTDP-glucose 4,6-dehydratase (EC 4.2.1.46) OR dTDP-glucose 4,6-dehydratase
dTDP-4-oxo-6-deoxy-D-glucose <=> dTDP-4-oxo-L-rhamnose (rxn02000; conditional)
  requires: dTDP-4-dehydrorhamnose 3,5-epimerase (EC 5.1.3.13)
NADP + dTDP-rhamnose <=> NADPH + H+ + dTDP-4-oxo-L-rhamnose (rxn02003; conditional)
  requires: dTDP-4-dehydrorhamnose reductase (EC 1.1.1.133)
L-Glutamine + 2-Inosose <=> 2-Oxoglutaramate + scyllo-Inosamine (rxn02006; conditional)
ATP + scyllo-Inosamine => ADP + 1-Amino-1-deoxy-scyllo-inositol 4-phosphate (rxn02426; conditional)
L-Arginine + 1-Amino-1-deoxy-scyllo-inositol 4-phosphate <=> Ornithine + N-Amidino-scyllo-inosamine 4-phosphate (rxn02488; conditional)
H2O + N-Amidino-scyllo-inosamine 4-phosphate => Phosphate + H+ + 1-Guanidino-1-deoxy-scyllo-inositol (rxn02499; conditional)
Pyruvate + 1D-1-Guanidino-3-amino-1,3-dideoxy-scyllo-inositol <=> L-Alanine + 1D-1-Guanidino-1-deoxy-3-dehydro-scyllo-inositol (rxn02502; conditional)
dTDP-rhamnose <=> dTDP-L-dihydrostreptose (rxn03805; gapfilling)
Streptidine 6-phosphate + dTDP-L-dihydrostreptose <=> dTDP + O-1,4-alpha-L-Dihydrostreptosyl-streptidine 6-phosphate (rxn02947; conditional)
Glucose-1-phosphate <=> beta-D-Glucose 6-phosphate (rxn12204; gapfilling)
ATP + 1D-1-Guanidino-3-amino-1,3-dideoxy-scyllo-inositol => ADP + N1-Amidinostreptamine 6-phosphate (rxn14189; conditional)
L-Arginine + N1-Amidinostreptamine 6-phosphate <=> Ornithine + Streptidine 6-phosphate (rxn03836; gapfilling)
ATP + Streptomycin => ADP + Streptomycin 6-phosphate (rxn01593; conditional)
H2O + Streptomycin 6-phosphate => Phosphate + H+ + Streptomycin (rxn01596; conditional)
NADH + H+ + Streptomycin 6-phosphate <=> NAD + Dihydrostreptomycin 6-phosphate (rxn03804; gapfilling)

The pathway above is Streptomycin biosynthesis.